MNXR119244: reaction in the MetaNetX namespace

Reaction: nitrite (MNXM107) + NAD(P) (MNXM137) + glycerol (MNXM89612) = NAD(P)H (MNXM162231) + 1-mononitroglycerol (MNXM734197)
Not balanced or not checked.
Compounds:
- nitrite (MNXM107; chebi:16301), NO2, charge -1, SMILES O=N[O-]
- NAD(P) (MNXM137; metacycM:NAD-P-OR-NOP), C21H25N7O14P2*, charge -1, SMILES [*]O[C@@H]1[C@H](O)[C@@H](COP(=O)([O-])OP(=O)([O-])OC[C@H]2O[C@@H]([N+]3=CC=CC(C(N)=O)=C3)[C@H](O)[C@@H]2O)O[C@H]1N1C=NC2=C(N)N=CN=C21
- glycerol (MNXM89612; chebi:17754), C3H8O3, charge 0, SMILES OCC(O)CO
- NAD(P)H (MNXM162231; metacycM:NADH-P-OR-NOP), C21H26N7O14P2*, charge -2, SMILES [*]O[C@@H]1[C@H](O)[C@@H](COP(=O)([O-])OP(=O)([O-])OC[C@H]2O[C@@H](N3C=CCC(C(N)=O)=C3)[C@H](O)[C@@H]2O)O[C@H]1N1C=NC2=C1N=CN=C2N
- 1-mononitroglycerol (MNXM734197; metacycM:CPD-147), C3H7NO5, charge 0, SMILES O=[N+]([O-])OC[C@@H](O)CO
EC numbers: 1.7.1

The same reaction in each source database:
- MetaCyc RXN-15256: 1-mononitroglycerol + NAD(P)H => glycerol + nitrite + NAD(P)+
- ModelSEED rxn45452: H+ + 1-mononitroglycerin + NADH-P-OR-NOP = Nitrite + Glycerol + NAD-P-OR-NOP
